Regulon: ScrR regulon
Species: Staphylococcus epidermidis ATCC 12228
Database: RegPrecise 3
Biological process: Sucrose utilization
Effector: Sucrose-6-phosphate
Regulator family: LacI
Regulator locus tag: SE1643
Regulog: ScrR - Staphylococcaceae
Regulator type: Transcription factor
Regulation mode: repressor
Size: 3 genes in 2 operons
Method: comparative genomics reconstruction; positions are relative to the first gene's start codon

Regulated operons:
- scrB-scrK. Site: AAATGGAACCGATACCACAT at -233 (score 5.7). Genes: scrB (SE1640): sucrose-6-phosphate hydrolase; scrK (SE1639): fructokinase.
- scrA. Sites: GATTGGAACCGGTTACAATA at -60 (score 5.9); TATTTGAATCGGTTCTAAAA at -31 (score 5). Genes: scrA (SE1959): PTS system sucrose-specific IIBC component.
